Leucine-rich Repeat-containing Domain (LRRD) Superfamily (Transporter Classification Database)

The Leucine-rich Repeat-containing Domain Family includes members that can be found in the following (sub)families/proteins: 1.A.5.1.1, 1.A.25.3, 1.A.87.2, 8.A.43.1, 9.A.5.1.1 and 9.A.14.1.5.
1.A.5 - The Polycystin Cation Channel (PCC) Family1.A.25 - The Gap Junction-forming Innexin (Innexin) Family
1.A.87 - The Mechanosensitive Calcium Channel (MCA) Family
8.A.43 - The NEAT-domain containing methaemoglobin heme sequestration (N-MHS) Family